# ferrochelatase (Ferrochelatase, hemH, UniProt P23871)

Organism: Escherichia coli K-12
EC: 4.99.1.1

## Function
Involved in ferrochelatase activity. Catalyzes the ferrous insertion into protoporphyrin IX.

## Reactions catalysed
Protoporphyrin IX + Fe2+ => 2 Hydrogen Ion + ferroheme b